Network: Mutation-inactivated PRKN to mGluR1 signaling pathway
KEGG network element N01032, Homo sapiens
Type: Variant

[Definition]
PRKN* -> PLCG1 -> IP3 -> ITPR -> Ca2+

[Steps]
1) PRKN* activates PLCG1.
2) PLCG1 leads to IP3 (D-myo-Inositol 1, 4, 5-trisphosphate).
3) IP3 activates ITPR (ITPR1, ITPR2, ITPR3).
4) ITPR leads to Ca2+ (Calcium cation).

[Variants]
5071v1 (PRKN*)  PRKN mutation

[Metabolites]
D-myo-Inositol 1,4,5-trisphosphate (C01245)
Calcium cation (C00076)

[Genes]
PRKN; parkin RBR E3 ubiquitin protein ligase (GeneID 5071)
PLCG1; phospholipase C gamma 1 (GeneID 5335)
ITPR1; inositol 1,4,5-trisphosphate receptor type 1 (GeneID 3708)
ITPR2; inositol 1,4,5-trisphosphate receptor type 2 (GeneID 3709)
ITPR3; inositol 1,4,5-trisphosphate receptor type 3 (GeneID 3710)

[Network maps]
Parkinson disease (nt06463)
Pathways of neurodegeneration (nt06466)

[Pathways]
Parkinson disease (hsa05012)

[Diseases]
Parkinson disease (H00057)

[References]
Cali T et al. Calcium signaling in Parkinson's disease. Cell Tissue Res 357:439-54 (2014) doi:10.1007/s00441-014-1866-0
Sandebring A et al. Parkin deficiency disrupts calcium homeostasis by modulating phospholipase C signalling. FEBS J 276:5041-52 (2009) doi:10.1111/j.1742-4658.2009.07201.x
